Data on one enzyme class from the literature (BRENDA)
Reaction: (R,R)-Tartrate = meso-tartrate

Substrates and products:
- (2R,3S)-Tartrate -> (2R,3R)-Tartrate (i.e. meso-tartrate, r; product: i.e. L-(+)-tartrate); Tamarindus indica [Ranjan 1961]

Activators (+):
- glutathione disulfide (activates); Tamarindus indica [Ranjan 1961]
- iodoacetate (activates); Tamarindus indica [Ranjan 1961]

Source tissue:
- fruit; Tamarindus indica [Ranjan 1961]

Enzyme: EC 5.1.2.5: tartrate epimerase.
Class: Isomerases > Racemases and epimerases > Acting on hydroxy acids and derivatives
Synonyms: Tartaric racemase, Epimerase, tartrate
KEGG pathways: Glyoxylate and dicarboxylate metabolism
Protein:
- tamarind tree; Tamarindus indica [Ranjan 1961]

References:
[Ranjan 1961] Ranjan, S.; Patnaik, K.K.; Laloraya, M.M. Enzymic conversion of meso-tartrate to dextro-tartrate in tamarind (1961), Naturwissenschaften, 48, 406.